Cyclobenzaprine Predicted Metabolism Pathway (PW176505)

Organism: Homo sapiens
Category: Metabolic

Description
Metabolites of Cyclobenzaprine are predicted with biotransformer.

Proteins
Cytochrome P450 3A4 (CYP3A4, P08684)

Compounds and other labels in the diagram
Cyclobenzaprine; Liver

References
PMID 35536252